gamma-butyrobetaine degradation II (MetaCyc pathway; reactions matched in BKMS-react)

1. 4-trimethylammoniobutanoate + 2-oxoglutarate + O2 = 3-hydroxy-4-trimethylammoniobutanoate + succinate + CO2
   enzyme: gamma-butyrobetaine dioxygenase (EC 1.14.11.1) [Homo sapiens BBOX1; Mus musculus Bbox1]
   note: natural substrates
   ids: KEGG R02397; MetaCyc 1.14.11.1-RXN; SABIO-RK 2337,6990; BRENDA BR40459
Gene names in square brackets are Swiss-Prot proteins with that EC number.